Curated chemical-gene interactions, Comparative Toxicogenomics Database
Organism: Canis lupus familiaris

The compound results in increased activity of protein alternative form:
- NR1I3 (PMID 21778469)

Compound: Triazoles (MeSH D014230)
